Rho1 guanine nucleotide exchange factor TUS1 (TUS1, UniProt Q06412)

Organism: Saccharomyces cerevisiae S288C

Regulation
Rho1 guanine nucleotide exchange factor TUS1 activates (+) GTP-binding protein RHO1

Function
Guanine nucleotide exchange factor (GEF) that modulates Rho1p activity; involved in the cell integrity signaling pathway; interacts with Rgl1p; localization of Tus1p to the bed neck is regulated by Rgl1p; multicopy suppressor of tor2 mutation and ypk1 ypk2 double mutation; potential Cdc28p substrate. - Yeast Genome